Organism: Yersinia enterocolitica subsp. enterocolitica 8081
Source: CollecTF

Activated targets (2):
Operon YE2580 to YE2581
  - YE2580: site CTGACTTCTGGCTATTT at NC_008800.1:2777422-2777438, Beta-gal reporter assay, EMSA, PMID 20830609; site CTAATATTTTGTAAGAAAA at NC_008800.1:2777241-2777259, Beta-gal reporter assay, EMSA, PMID 20830609
  - YE2581

Repressed targets (1):
- YE2564: site TTTATTTTTGTAAGTTCTG at NC_008800.1:2757916-2757934, Beta-gal reporter assay, EMSA, qRT-PCR [RNA], PMID 17660406

Regulon: OmpR regulon
Regulator gene: A1JSH8
